# Pioglitazone hydrochloride and metformin hydrochloride (JP19)
KEGG drug D09744
Also called: Pioglitazone and metformin; Metact (TN)

Properties
* Component: (Pioglitazone hydrochloride | Pioglitazone), (Metformin hydrochloride | Metformin)

Efficacy
* Antidiabetic

Diseases
* Type 2 diabetes mellitus

Class
* Antidiabetic agent
* DG02044  Hypoglycemic agent

Classification
* Anatomical Therapeutic Chemical (ATC) classification > A ALIMENTARY TRACT AND METABOLISM > A10 DRUGS USED IN DIABETES > A10B BLOOD GLUCOSE LOWERING DRUGS, EXCL. INSULINS > A10BD Combinations of oral blood glucose lowering drugs > A10BD05 Metformin and pioglitazone
* USP drug classification > Blood Glucose Regulators > Antidiabetic Combinations > Metformin Hydrochloride/ Pioglitazone Hydrochloride
* Therapeutic category of drugs in Japan > 3  Agents affecting metabolism > 39  Other agents affecting metabolism > 396  Antidiabetic agents > 3969  Others
* Drug groups > Antidiabetic agent > DG02044  Hypoglycemic agent
* Drug classes > Antidiabetic agent > DG02044  Hypoglycemic agent
* Drugs listed in the Japanese Pharmacopoeia > Chemicals
* New drug approvals in Europe [br08329.html] > European public assessment reports (EPAR) authorised medicine

Comment
* Therapeutic category: 3969
* ATC code: A10BD05
* Product: D09744<JP/US>

Cross-references
* PubChem: 124490484
